Regulator: hsa-mir-223
Type: microRNA
Organism: Homo sapiens
Identifier: URS000037EC34_9606

Targets:
hsa-mir-223 (microRNA) up-regulates Differentiation (phenotype). PMID 24708856
hsa-mir-223 (microRNA) represses the expression of CARM1 by post transcriptional regulation. PMID 24332853